Relations of Homo sapiens CHKA in Comparative Toxicogenomics Database, through Pathway Commons
Pathway Commons computed the links between genes from records about chemicals. Many just mean that two genes share a chemical or a treatment in the cited papers.

CHKA has its expression controlled by NOG [PMID 27188386]; PPARA [PMID 19710929].
CHKA is affected by 17beta-hydroxy-5alpha-androstan-3-one [PMID 29581250]; 2,3,7,8-tetrachlorodibenzodioxine [PMID 16054898, 18178546, 18796159, 19770486, 20959002, 21215274 and 2 more]; 2-methylcholine [PMID 21179406]; Arsenic Trioxide [PMID 20458559]; Selenium [PMID 19244175]; acetaldehyde [PMID 29110037]; all-trans-retinoic acid [PMID 15498508, 23830798, 33167477]; benzo[a]pyrene [PMID 19770486, 20106945, 21632981, 26238291]; bilirubin IXalpha [PMID 20196124]; bisphenol A [PMID 24534842, 25181051, 27685785, 30816183, 32528016, 33221593 and 1 more]; cadmium atom [PMID 35301059]; carbamazepine [PMID 24752500]; copper(II) sulfate [PMID 19549813]; cyclosporin A [PMID 25562108]; deguelin [PMID 33512557]; deoxynivalenol [PMID 31863870]; diclofenac [PMID 24752500]; dorsomorphin [PMID 27188386]; fenpyroximate [PMID 33512557]; hydrogen peroxide [PMID 23410634]; leflunomide [PMID 24136188, 28988120]; menadione [PMID 20044591, 23410634]; mercury dibromide [PMID 26272509, 27188386]; mercury dichloride [PMID 24118919]; methotrexate [PMID 24449571].
CHKA is affected by methyl carbamate [PMID 29110037]; methyl methanesulfonate [PMID 23649840, 29110037]; methylmercury chloride [PMID 24118919]; nickel sulfate [PMID 16780908]; ochratoxin A [PMID 32910239]; p-chloromercuribenzoic acid [PMID 26272509, 27188386]; phenylmercury acetate [PMID 26272509, 27188386]; pirinixic acid [PMID 19710929]; potassium dichromate [PMID 23718831]; quercetin [PMID 21632981]; sunitinib [PMID 31533062]; tamibarotene [PMID 15498508]; tebufenpyrad [PMID 33512557]; tert-butyl hydroperoxide [PMID 23410634]; thifluzamide [PMID 33512557]; trichostatin A [PMID 28542535]; urethane [PMID 28818685]; valproic acid [PMID 15901671, 23179753, 29154799].